Aminoadipate aminotransferase, isoform CRA_b (gene AADAT, UniProt Q4W5N8, HMDBP03053, locus 4q33); also called SubName: Putative uncharacterized protein AADAT, SubName: cDNA, FLJ95590, Homo sapiens L-kynurenine/alpha-aminoadipate aminotransferase (KATII), mRNA

Organism: Homo sapiens
Type: enzyme
General function: Transcription
Domains: Aminotran_1_2 (PF00155)

Associated metabolites
Aminoadipic acid; Oxoadipic acid; L-Kynurenine; Hydroxykynurenine; 4-(2-Aminophenyl)-2,4-dioxobutanoic acid; 4-(2-Amino-3-hydroxyphenyl)-2,4-dioxobutanoic acid; L-Glutamic acid; Oxoglutaric acid; Pyridoxal 5'-phosphate; Famotidine

Gene Ontology
Function: transferase activity; binding; catalytic activity; transferase activity, transferring nitrogenous groups; cofactor binding; pyridoxal phosphate binding
Process: metabolic process; biosynthetic process

References
PMID 11181995